Drug: Ogonto
KEGG drug D06923

## Properties
* Component: Scutellaria root, Jujube, Glycyrrhiza, Peony root

## Efficacy
* Antidiarrheal, Anti-emetic, Anti-inflammatory, Digestant

## Classification
* Therapeutic category of drugs in Japan > 5  Crude drugs and Chinese medicine formulations > 52  Traditional Chinese medicines > 520  Traditional Chinese medicines > 5200  Traditional Chinese medicines
* Risk category of Japanese OTC drugs > Second-class OTC drugs > TCM formulas > Ogonto
* Traditional Chinese Medicine in Japan > Formulas > Formulas for clearing heat > Formulas for clearing heat
* Traditional Chinese Medicine in Japan > Formulas > Formulas for stomach > Antidiarrheal and antiemetic formulas
* Traditional Chinese Medicine in Japan > Formulas > Formulas for stomach > Formulas for calming stomachache

## Comment
* Therapeutic category: 5200
* Product: D06923<JP>

## Cross-references
* PubChem: 51091265
